Curated chemical-gene interactions, Comparative Toxicogenomics Database (part 18 of 22)
Organism: Rattus norvegicus

- Fulvestrant inhibits the reaction [notoginsenoside R1 inhibits the reaction [[the compound co-treated with [the compound deficiency co-treated with Glucose deficiency]] results in increased positive regulation of apoptotic DNA fragmentation]], in Cerebral Cortex, Neurons, Cells, Cultured (PMID 24720662)
- Glucose inhibits the reaction [Sevoflurane inhibits the reaction [the compound deficiency results in increased positive regulation of apoptotic DNA fragmentation]], in Myocytes, Cardiac, Cells, Cultured (PMID 27684054)
- notoginsenoside R1 inhibits the reaction [[the compound co-treated with [the compound deficiency co-treated with Glucose deficiency]] results in increased positive regulation of apoptotic DNA fragmentation], in Cerebral Cortex, Neurons, Cells, Cultured (PMID 24720662)
- N-(oxo-5,6-dihydrophenanthridin-2-yl)-N,N-dimethylacetamide hydrochloride inhibits the reaction [the compound deficiency results in increased positive regulation of apoptotic DNA fragmentation], in Myoblasts, Cardiac, Cell Line (PMID 17131054)
- [the compound co-treated with [the compound deficiency co-treated with Glucose deficiency]] results in increased positive regulation of apoptotic DNA fragmentation, in Cerebral Cortex, Neurons, Cells, Cultured (PMID 24720662)
- the compound deficiency promotes the reaction [Glucose results in increased positive regulation of apoptotic DNA fragmentation], in Myocytes, Cardiac, Cells, Cultured (PMID 27684054)
- the compound deficiency results in increased positive regulation of apoptotic DNA fragmentation, in Myocytes, Cardiac, Cells, Cultured (PMID 27684054)
- the compound deficiency results in increased positive regulation of apoptotic DNA fragmentation, in Myoblasts, Cardiac, Cell Line (PMID 17131054)
- Sevoflurane inhibits the reaction [the compound deficiency results in increased positive regulation of apoptotic DNA fragmentation], in Myocytes, Cardiac, Cells, Cultured (PMID 27684054)
- tin protoporphyrin IX inhibits the reaction [notoginsenoside R1 inhibits the reaction [[the compound co-treated with [the compound deficiency co-treated with Glucose deficiency]] results in increased positive regulation of apoptotic DNA fragmentation]], in Cerebral Cortex, Neurons, Cells, Cultured (PMID 24720662)
- 1,3-dipropyl-8-cyclopentylxanthine inhibits the reaction [2-chloro-N(6)cyclopentyladenosine inhibits the reaction [[the compound deficiency co-treated with Glucose deficiency] results in increased positive regulation of apoptotic process]], in Astrocytes, Cells, Cultured (PMID 17293559)
- 15-Hydroxy-11 alpha,9 alpha-(epoxymethano)prosta-5,13-dienoic Acid inhibits the reaction [notoginsenoside R1 inhibits the reaction [[the compound co-treated with [the compound deficiency co-treated with Glucose deficiency]] results in increased positive regulation of apoptotic process]], in Myocytes, Cardiac, Cell Line (PMID 25305180)
- 2-(2-amino-3-methoxyphenyl)-4H-1-benzopyran-4-one inhibits the reaction [Antigen-Antibody Complex inhibits the reaction [[the compound deficiency co-treated with Glucose deficiency] results in increased positive regulation of apoptotic process]], in Myocytes, Cardiac, Cell Line (PMID 29702141)
- 2-(4-morpholinyl)-8-phenyl-4H-1-benzopyran-4-one inhibits the reaction [2-chloro-N(6)cyclopentyladenosine inhibits the reaction [[the compound deficiency co-treated with Glucose deficiency] results in increased positive regulation of apoptotic process]], in Astrocytes, Cells, Cultured (PMID 17293559)
- 2-(4-morpholinyl)-8-phenyl-4H-1-benzopyran-4-one inhibits the reaction [Antigen-Antibody Complex inhibits the reaction [[the compound deficiency co-treated with Glucose deficiency] results in increased positive regulation of apoptotic process]], in Myocytes, Cardiac, Cell Line (PMID 29702141)
- 2-(4-morpholinyl)-8-phenyl-4H-1-benzopyran-4-one inhibits the reaction [LY 379268 inhibits the reaction [[the compound deficiency co-treated with Glucose deficiency] results in increased positive regulation of apoptotic process]], in Astrocytes, Cells, Cultured (PMID 17293559)
- 2-chloro-N(6)cyclopentyladenosine inhibits the reaction [[the compound deficiency co-treated with Glucose deficiency] results in increased positive regulation of apoptotic process], in Astrocytes, Cells, Cultured (PMID 17293559)
- 4-phenylbutyric acid inhibits the reaction [the compound deficiency results in increased positive regulation of apoptotic process], in Myocytes, Cardiac, Cells, Cultured (PMID 25450231)
- [Antagomirs results in decreased expression of MIR205 mRNA] promotes the reaction [Remifentanil inhibits the reaction [[the compound co-treated with Dithionite] results in increased positive regulation of apoptotic process]], in Myocytes, Cardiac (PMID 34078833)
- [Antagomirs results in decreased expression of MIR30C1 mRNA] promotes the reaction [[[the compound deficiency co-treated with Blood Glucose deficiency] co-treated with [the compound co-treated with Blood Glucose]] results in increased positive regulation of apoptotic process], in Myocardium (PMID 34217758)
- [Antagomirs results in decreased expression of MIR30C1 mRNA] promotes the reaction [[the compound deficiency co-treated with the compound] results in increased positive regulation of apoptotic process], in Myocytes, Cardiac (PMID 34217758)
- Antigen-Antibody Complex inhibits the reaction [[the compound deficiency co-treated with Glucose deficiency] results in increased positive regulation of apoptotic process], in Myocytes, Cardiac, Cell Line (PMID 29702141)
- Antigen-Antibody Complex inhibits the reaction [[the compound deficiency co-treated with Glucose deficiency] results in increased positive regulation of apoptotic process], in Heart Ventricles, Myocardium (PMID 29702141)
- Atorvastatin inhibits the reaction [[the compound deficiency co-treated with Blood Glucose deficiency] results in increased positive regulation of apoptotic process], in Myocytes, Cardiac (PMID 24721408)
- BACH1 protein inhibits the reaction [MIR30C1 mRNA inhibits the reaction [[the compound deficiency co-treated with the compound] results in increased positive regulation of apoptotic process]], in Myocytes, Cardiac (PMID 34217758)
- [Blood Glucose deficiency co-treated with the compound deficiency] results in increased positive regulation of apoptotic process, in Kidney (PMID 25322861)
- diallyl trisulfide inhibits the reaction [[the compound deficiency co-treated with Glucose deficiency] results in increased positive regulation of apoptotic process], in Neural Stem Cells, Cell Line, Tumor (PMID 25896937)
- diosmetin inhibits the reaction [[the compound deficiency co-treated with Blood Glucose deficiency] results in increased positive regulation of apoptotic process], in Brain (PMID 35191607)
- diosmetin inhibits the reaction [[the compound deficiency co-treated with Glucose deficiency] results in increased positive regulation of apoptotic process], in PC12 Cells (PMID 35191607)
- KEAP1 protein inhibits the reaction [diosmetin inhibits the reaction [[the compound deficiency co-treated with Glucose deficiency] results in increased positive regulation of apoptotic process]], in PC12 Cells (PMID 35191607)
- LY 341495 inhibits the reaction [LY 379268 inhibits the reaction [[the compound deficiency co-treated with Glucose deficiency] results in increased positive regulation of apoptotic process]], in Astrocytes, Cells, Cultured (PMID 17293559)
- LY 379268 inhibits the reaction [[the compound deficiency co-treated with Glucose deficiency] results in increased positive regulation of apoptotic process], in Astrocytes, Cells, Cultured (PMID 17293559)
- MFN2 protein inhibits the reaction [[the compound deficiency co-treated with Blood Glucose deficiency] results in increased positive regulation of apoptotic process], in Liver (PMID 24898700)
- MIR205 mRNA inhibits the reaction [Remifentanil inhibits the reaction [[the compound co-treated with Dithionite] results in increased positive regulation of apoptotic process]], in Myocytes, Cardiac (PMID 34078833)
- MIR30C1 mRNA inhibits the reaction [[[the compound deficiency co-treated with Blood Glucose deficiency] co-treated with [the compound co-treated with Blood Glucose]] results in increased positive regulation of apoptotic process], in Myocardium (PMID 34217758)
- MIR30C1 mRNA inhibits the reaction [[the compound deficiency co-treated with the compound] results in increased positive regulation of apoptotic process], in Myocytes, Cardiac (PMID 34217758)
- MK 2206 promotes the reaction [PHLDA3 protein promotes the reaction [[the compound deficiency co-treated with the compound] results in increased positive regulation of apoptotic process]], in Myocytes, Cardiac (PMID 34351043)
- NFE2L2 protein promotes the reaction [diosmetin inhibits the reaction [[the compound deficiency co-treated with Glucose deficiency] results in increased positive regulation of apoptotic process]], in PC12 Cells (PMID 35191607)
- notoginsenoside R1 inhibits the reaction [[the compound co-treated with [the compound deficiency co-treated with Glucose deficiency]] results in increased positive regulation of apoptotic process], in Myocytes, Cardiac, Cell Line (PMID 25305180)
- N-(oxo-5,6-dihydrophenanthridin-2-yl)-N,N-dimethylacetamide hydrochloride inhibits the reaction [[the compound deficiency co-treated with Blood Glucose deficiency] results in increased positive regulation of apoptotic process], in Lung (PMID 25221900)
- N-(oxo-5,6-dihydrophenanthridin-2-yl)-N,N-dimethylacetamide hydrochloride promotes the reaction [[the compound deficiency co-treated with Glucose deficiency] results in increased positive regulation of apoptotic process], in Astrocytes, Cells, Cultured (PMID 26072080)
- [the compound co-treated with Dithionite] results in increased positive regulation of apoptotic process, in Myocytes, Cardiac (PMID 34078833)
- [the compound co-treated with [the compound deficiency co-treated with Glucose deficiency]] results in increased positive regulation of apoptotic process, in Myocytes, Cardiac (PMID 25305180)
- [[the compound deficiency co-treated with Blood Glucose deficiency] co-treated with [the compound co-treated with Blood Glucose]] results in increased positive regulation of apoptotic process, in Hepatocytes (PMID 27064547)
- [[the compound deficiency co-treated with Blood Glucose deficiency] co-treated with [the compound co-treated with Blood Glucose]] results in increased positive regulation of apoptotic process, in Myocardium (PMID 34217758, 34351043)
- [the compound deficiency co-treated with Blood Glucose deficiency] results in increased positive regulation of apoptotic process, in Kidney (PMID 25214260)
- [the compound deficiency co-treated with Blood Glucose deficiency] results in increased positive regulation of apoptotic process, in Liver (PMID 24898700)
- [the compound deficiency co-treated with Blood Glucose deficiency] results in increased positive regulation of apoptotic process, in Myocytes, Cardiac (PMID 24721408, 30611788)
- [the compound deficiency co-treated with Blood Glucose deficiency] results in increased positive regulation of apoptotic process, in Lung (PMID 25221900)
- [the compound deficiency co-treated with Blood Glucose deficiency] results in increased positive regulation of apoptotic process, in Brain (PMID 35191607)
- [the compound deficiency co-treated with Glucose deficiency] results in increased positive regulation of apoptotic process, in Neural Stem Cells, Cell Line, Tumor (PMID 25896937)
- [the compound deficiency co-treated with Glucose deficiency] results in increased positive regulation of apoptotic process, in Myocytes, Cardiac, Cell Line (PMID 29702141)
- [the compound deficiency co-treated with Glucose deficiency] results in increased positive regulation of apoptotic process, in Heart Ventricles, Myocardium (PMID 29702141)
- [the compound deficiency co-treated with Glucose deficiency] results in increased positive regulation of apoptotic process, in Astrocytes, Cells, Cultured (PMID 17293559, 26072080)
- [the compound deficiency co-treated with Glucose deficiency] results in increased positive regulation of apoptotic process, in PC12 Cells (PMID 35191607)
- [the compound deficiency co-treated with the compound] results in increased positive regulation of apoptotic process, in Hepatocytes, Cell Line (PMID 27064547)
- [the compound deficiency co-treated with the compound] results in increased positive regulation of apoptotic process, in Myocytes, Cardiac (PMID 34217758, 34351043)
- the compound deficiency results in increased positive regulation of apoptotic process, in Myocytes, Cardiac, Cells, Cultured (PMID 25450231)
- the compound deficiency results in increased positive regulation of apoptotic process, in Embryo, Mammalian, Myocytes, Cardiac, Cell Line (PMID 34355838)
- Pertussis Toxin inhibits the reaction [2-chloro-N(6)cyclopentyladenosine inhibits the reaction [[the compound deficiency co-treated with Glucose deficiency] results in increased positive regulation of apoptotic process]], in Astrocytes, Cells, Cultured (PMID 17293559)
- Pertussis Toxin inhibits the reaction [LY 379268 inhibits the reaction [[the compound deficiency co-treated with Glucose deficiency] results in increased positive regulation of apoptotic process]], in Astrocytes, Cells, Cultured (PMID 17293559)
- PHLDA3 protein promotes the reaction [[[the compound deficiency co-treated with Blood Glucose deficiency] co-treated with [the compound co-treated with Blood Glucose]] results in increased positive regulation of apoptotic process], in Myocardium (PMID 34351043)
- PHLDA3 protein promotes the reaction [[the compound deficiency co-treated with the compound] results in increased positive regulation of apoptotic process], in Myocytes, Cardiac (PMID 34351043)
- Remifentanil inhibits the reaction [[the compound co-treated with Dithionite] results in increased positive regulation of apoptotic process], in Myocytes, Cardiac (PMID 34078833)
- Resveratrol inhibits the reaction [[[the compound deficiency co-treated with Blood Glucose deficiency] co-treated with [the compound co-treated with Blood Glucose]] results in increased positive regulation of apoptotic process], in Hepatocytes (PMID 27064547)
- Resveratrol inhibits the reaction [[the compound deficiency co-treated with the compound] results in increased positive regulation of apoptotic process], in Hepatocytes, Cell Line (PMID 27064547)
- Rosiglitazone inhibits the reaction [[the compound deficiency co-treated with Blood Glucose deficiency] results in increased positive regulation of apoptotic process], in Liver (PMID 24898700)
- RSVA314 inhibits the reaction [[the compound deficiency co-treated with Blood Glucose deficiency] results in increased positive regulation of apoptotic process], in Kidney (PMID 25214260)
- RSVA405 inhibits the reaction [[the compound deficiency co-treated with Blood Glucose deficiency] results in increased positive regulation of apoptotic process], in Kidney (PMID 25214260)
- Streptozocin promotes the reaction [[the compound deficiency co-treated with Blood Glucose deficiency] results in increased positive regulation of apoptotic process], in Myocytes, Cardiac (PMID 30611788)
- [Thiazoles analog binds to indoline analog] promotes the reaction [PHLDA3 protein promotes the reaction [[the compound deficiency co-treated with the compound] results in increased positive regulation of apoptotic process]], in Myocytes, Cardiac (PMID 34351043)
- TNF protein promotes the reaction [[the compound deficiency co-treated with Blood Glucose deficiency] results in increased positive regulation of apoptotic process], in Liver (PMID 24898700)
- U 0126 inhibits the reaction [2-chloro-N(6)cyclopentyladenosine inhibits the reaction [[the compound deficiency co-treated with Glucose deficiency] results in increased positive regulation of apoptotic process]], in Astrocytes, Cells, Cultured (PMID 17293559)
- U 0126 inhibits the reaction [LY 379268 inhibits the reaction [[the compound deficiency co-treated with Glucose deficiency] results in increased positive regulation of apoptotic process]], in Astrocytes, Cells, Cultured (PMID 17293559)
- Y 27632 inhibits the reaction [[the compound co-treated with [the compound deficiency co-treated with Glucose deficiency]] results in increased positive regulation of apoptotic process], in Myocytes, Cardiac, Cell Line (PMID 25305180)
- [the compound deficiency co-treated with Blood Glucose deficiency] results in increased positive regulation of astrocyte activation, in Hippocampus (PMID 34174262)
- Prasugrel Hydrochloride inhibits the reaction [[the compound deficiency co-treated with Blood Glucose deficiency] results in increased positive regulation of astrocyte activation], in Hippocampus (PMID 34174262)
- notoginsenoside R1 inhibits the reaction [[the compound co-treated with [the compound deficiency co-treated with Glucose deficiency]] results in decreased positive regulation of ATP biosynthetic process], in Myocytes, Cardiac, Cell Line (PMID 25305180)
- [the compound co-treated with [the compound deficiency co-treated with Glucose deficiency]] results in decreased positive regulation of ATP biosynthetic process, in Myocytes, Cardiac (PMID 25305180)
- [the compound deficiency co-treated with Blood Glucose deficiency] results in decreased positive regulation of ATP biosynthetic process, in Serum (PMID 25214260)
- the compound deficiency results in decreased positive regulation of ATP biosynthetic process, in PC12 Cells (PMID 28751209)
- N-(oxo-5,6-dihydrophenanthridin-2-yl)-N,N-dimethylacetamide hydrochloride inhibits the reaction [the compound deficiency results in increased positive regulation of ATP metabolic process], in Myoblasts, Cardiac, Cell Line (PMID 17131054)
- N-(oxo-5,6-dihydrophenanthridin-2-yl)-N,N-dimethylacetamide hydrochloride inhibits the reaction [[the compound deficiency results in increased positive regulation of ATP metabolic process] which results in decreased abundance of Adenosine Triphosphate], in Myoblasts, Cardiac, Cell Line (PMID 17131054)
- the compound deficiency results in increased positive regulation of ATP metabolic process, in Myoblasts, Cardiac, Cell Line (PMID 17131054)
- [the compound deficiency results in increased positive regulation of ATP metabolic process] which results in decreased abundance of Adenosine Triphosphate, in Myoblasts, Cardiac, Cell Line (PMID 17131054)
- the compound deficiency results in decreased positive regulation of calcium ion import into sarcoplasmic reticulum, in Myocytes, Cardiac, Cells, Cultured (PMID 25937560)
- Trimetazidine inhibits the reaction [the compound deficiency results in decreased positive regulation of calcium ion import into sarcoplasmic reticulum], in Myocytes, Cardiac, Cells, Cultured (PMID 25937560)
- the compound deficiency results in increased positive regulation of cAMP-dependent protein kinase activity, in PC12 Cells (PMID 28751209)
- the compound results in increased positive regulation of cardiac muscle hypertrophy, in Myocytes, Cardiac (PMID 35212449)
- Acetylcysteine inhibits the reaction [the compound deficiency results in increased positive regulation of cell death], in PC12 Cells (PMID 28751209)
- ginsenoside Rg1 inhibits the reaction [the compound deficiency results in increased positive regulation of cell death], in Myocytes, Cardiac, Cell Line (PMID 26593335)
- GJB1 promotes the reaction [[the compound deficiency co-treated with the compound] results in increased positive regulation of cell death], in Liver, Cell Line (PMID 25530438)
- GSK3B protein inhibits the reaction [MIR135A2 mRNA inhibits the reaction [[the compound deficiency co-treated with Glucose deficiency] results in increased positive regulation of cell death]], in Cerebral Cortex, Neurons, Cells, Cultured (PMID 29719095)
- MFN2 promotes the reaction [ginsenoside Rg1 inhibits the reaction [the compound deficiency results in increased positive regulation of cell death]], in Myocytes, Cardiac, Cell Line (PMID 26593335)
- MIR135A2 mRNA inhibits the reaction [[the compound deficiency co-treated with Glucose deficiency] results in increased positive regulation of cell death], in Cerebral Cortex, Neurons, Cells, Cultured (PMID 29719095)
- [the compound deficiency co-treated with Glucose deficiency] results in increased positive regulation of cell death, in Cerebral Cortex, Neurons, Cells, Cultured (PMID 29719095)
- [the compound deficiency co-treated with the compound] results in increased positive regulation of cell death, in Liver, Cell Line (PMID 25530438)
- the compound deficiency results in increased positive regulation of cell death, in Myocytes, Cardiac, Cells, Cultured (PMID 25937560)
- the compound deficiency results in increased positive regulation of cell death, in PC12 Cells (PMID 28751209)
- the compound deficiency results in increased positive regulation of cell death, in Myocytes, Cardiac, Cell Line (PMID 26593335)
- Trimetazidine inhibits the reaction [the compound deficiency results in increased positive regulation of cell death], in Myocytes, Cardiac, Cells, Cultured (PMID 25937560)
- the compound deficiency results in increased positive regulation of cell growth, in Myocytes, Cardiac, Cells, Cultured (PMID 25937560)
- Trimetazidine inhibits the reaction [the compound deficiency results in increased positive regulation of cell growth], in Myocytes, Cardiac, Cells, Cultured (PMID 25937560)
- 4-phenylbutyric acid inhibits the reaction [the compound deficiency results in increased positive regulation of cell migration], in Heart, Fibroblasts, Cells, Cultured (PMID 25450231)
- the compound deficiency results in increased positive regulation of cell migration, in Heart, Fibroblasts, Cells, Cultured (PMID 25450231)
- (2-isopropyl-5-methylcyclohexyl) diphenylphosphine oxide inhibits the reaction [Apigenin inhibits the reaction [the compound deficiency results in increased positive regulation of cell population proliferation]], in Pulmonary Artery, Myocytes, Smooth Muscle (PMID 31930969)
- 4-phenylbutyric acid inhibits the reaction [the compound deficiency results in increased positive regulation of cell population proliferation], in Heart, Fibroblasts, Cells, Cultured (PMID 25450231)
- Apigenin inhibits the reaction [the compound deficiency results in increased positive regulation of cell population proliferation], in Pulmonary Artery, Myocytes, Smooth Muscle (PMID 31930969)
- HIF1A protein inhibits the reaction [Apigenin inhibits the reaction [the compound deficiency results in increased positive regulation of cell population proliferation]], in Pulmonary Artery, Myocytes, Smooth Muscle (PMID 31930969)
- [the compound deficiency co-treated with AQP1 protein] results in increased positive regulation of cell population proliferation, in PC12 Cells (PMID 23545307)
- [the compound deficiency co-treated with AQP3 protein] results in increased positive regulation of cell population proliferation, in PC12 Cells (PMID 23545307)
- the compound deficiency results in decreased positive regulation of cell population proliferation, in PC12 Cells (PMID 28751209)
- the compound deficiency results in increased positive regulation of cell population proliferation, in Heart, Fibroblasts, Cells, Cultured (PMID 25450231)
- the compound deficiency results in increased positive regulation of cell population proliferation, in Pulmonary Artery, Myocytes, Smooth Muscle (PMID 31930969)
- the compound deficiency results in increased positive regulation of cell size, in Myoblasts, Cardiac, Cell Line (PMID 29139225)
- Tea inhibits the reaction [the compound deficiency results in increased positive regulation of cell size], in Myoblasts, Cardiac, Cell Line (PMID 29139225)
- epigallocatechin gallate inhibits the reaction [the compound deficiency results in increased positive regulation of collagen biosynthetic process], in Pulmonary Artery, Muscle, Smooth, Vascular, Myocytes, Smooth Muscle (PMID 28478070)
- [the compound deficiency co-treated with Blood Glucose deficiency] results in increased positive regulation of collagen biosynthetic process, in Myocytes, Cardiac (PMID 30611788)
- [the compound deficiency co-treated with Blood Glucose deficiency] results in increased positive regulation of collagen biosynthetic process, in Myocardium (PMID 34355838)
- the compound deficiency results in increased positive regulation of collagen biosynthetic process, in Pulmonary Artery, Muscle, Smooth, Vascular, Myocytes, Smooth Muscle (PMID 28478070)
- the compound deficiency results in increased positive regulation of collagen biosynthetic process, in Embryo, Mammalian, Myocytes, Cardiac, Cell Line (PMID 34355838)
- Streptozocin promotes the reaction [[the compound deficiency co-treated with Blood Glucose deficiency] results in increased positive regulation of collagen biosynthetic process], in Myocytes, Cardiac (PMID 30611788)
- [Antagomirs results in decreased expression of MIR205 mRNA] inhibits the reaction [[the compound deficiency co-treated with Blood Glucose deficiency] results in increased positive regulation of cytolysis], in Myocardium (PMID 34078833)
- [Antagomirs results in decreased expression of MIR205 mRNA] promotes the reaction [Remifentanil inhibits the reaction [[the compound deficiency co-treated with Blood Glucose deficiency] results in increased positive regulation of cytolysis]], in Myocardium (PMID 34078833)
- [Antagomirs results in decreased expression of MIR30C1 mRNA] promotes the reaction [[[the compound deficiency co-treated with Blood Glucose deficiency] co-treated with [the compound co-treated with Blood Glucose]] results in increased positive regulation of cytolysis], in Myocardium (PMID 34217758)
- [Antagomirs results in decreased expression of MIR30C1 mRNA] promotes the reaction [[the compound deficiency co-treated with the compound] results in increased positive regulation of cytolysis], in Myocytes, Cardiac (PMID 34217758)
- diosmetin inhibits the reaction [[the compound deficiency co-treated with Glucose deficiency] results in increased positive regulation of cytolysis], in PC12 Cells (PMID 35191607)
- KEAP1 protein inhibits the reaction [diosmetin inhibits the reaction [[the compound deficiency co-treated with Glucose deficiency] results in increased positive regulation of cytolysis]], in PC12 Cells (PMID 35191607)
- MIR30C1 mRNA inhibits the reaction [[[the compound deficiency co-treated with Blood Glucose deficiency] co-treated with [the compound co-treated with Blood Glucose]] results in increased positive regulation of cytolysis], in Myocardium (PMID 34217758)
- MIR30C1 mRNA inhibits the reaction [[the compound deficiency co-treated with the compound] results in increased positive regulation of cytolysis], in Myocytes, Cardiac (PMID 34217758)
- NFE2L2 protein promotes the reaction [diosmetin inhibits the reaction [[the compound deficiency co-treated with Glucose deficiency] results in increased positive regulation of cytolysis]], in PC12 Cells (PMID 35191607)
- N-(oxo-5,6-dihydrophenanthridin-2-yl)-N,N-dimethylacetamide hydrochloride inhibits the reaction [[the compound deficiency co-treated with Glucose deficiency] results in increased positive regulation of cytolysis], in Cerebral Cortex, Neurons, Cells, Cultured (PMID 11179503)
- [[the compound deficiency co-treated with Blood Glucose deficiency] co-treated with [the compound co-treated with Blood Glucose]] results in increased positive regulation of cytolysis, in Myocardium (PMID 34217758)
- [the compound deficiency co-treated with Blood Glucose deficiency] results in increased positive regulation of cytolysis, in Myocardium (PMID 34078833)
- [the compound deficiency co-treated with Glucose deficiency] results in increased positive regulation of cytolysis, in Cerebral Cortex, Neurons, Cells, Cultured (PMID 11179503)
- [the compound deficiency co-treated with Glucose deficiency] results in increased positive regulation of cytolysis, in PC12 Cells (PMID 35191607)
- [the compound deficiency co-treated with the compound] results in increased positive regulation of cytolysis, in Myocardium (PMID 34358556)
- [the compound deficiency co-treated with the compound] results in increased positive regulation of cytolysis, in Myocytes, Cardiac (PMID 34217758)
- Remifentanil inhibits the reaction [[the compound deficiency co-treated with Blood Glucose deficiency] results in increased positive regulation of cytolysis], in Myocardium (PMID 34078833)
- sappanone A inhibits the reaction [[the compound deficiency co-treated with the compound] results in increased positive regulation of cytolysis], in Myocardium (PMID 34358556)
- the compound deficiency promotes the reaction [Silicon Dioxide results in increased positive regulation of cytosolic calcium ion concentration], in Pulmonary Artery, Myocytes, Smooth Muscle, Cells, Cultured (PMID 27939335)
- the compound deficiency results in decreased positive regulation of DNA biosynthetic process, in Myocytes, Cardiac, Cells, Cultured (PMID 25937560)
- Trimetazidine inhibits the reaction [the compound deficiency results in decreased positive regulation of DNA biosynthetic process], in Myocytes, Cardiac, Cells, Cultured (PMID 25937560)
- [Blood Glucose deficiency co-treated with the compound deficiency] results in increased positive regulation of glial cell proliferation, in Ileum, Enteric Nervous System, Neuroglia (PMID 29427784)

Compound: Oxygen (MeSH D010100)
